Biopolymeric nanoparticles based effective delivery of bioactive compounds toward the sustainable development of anticancerous therapeutics
Biopolymeric nanoparticles based effective delivery of bioactive compounds toward the sustainable development of anticancerous therapeutics. Neelam Pathak, et al. Front Nutr. 2022;9:963413. PMC9334696, F2

A schematic illustration of bioactive molecule sources and development, as well as their involvement in drug delivery systems and molecular mechanisms against different cancer cells. (A) Development of bioactive compounds; (B) Sources of biopolymers from plants, animals and microorganisms; (C) Mode of action of anticancerous molecules via TGF–β signaling pathway, death receptor, mitochondrial receptor–induced pathways against cancer cells; (D) A mechanism of suppressing tumor cells using biopolymers in conjunction with drugs; (E) The effect of bioactive molecules from plant extracts on the underlying mechanisms of cancer development [modified and adapted from Lin et al. ()]. ODC, Ornithine decarboxylase; DMBA, 7,12-Dimethylbenz(α)anthracene; Bcl-2, B-cell lymphoma 2; Bax, Bcl-2-associated X protein; NF-Kb, Transcription factor; p-ERK, Protein kinase RNA-like ER kinase; ROS, Reactive oxygen species; ENK, c-Jun-N terminal kinase; AIF, Apoptosis-inducing factor; FasL, Fas Ligand; ErbB3, Receptor tyrosine kinase; TGF-β, Transforming growth factor beta; ERK, Extracellular-signal-regulated kinase; AKT1, Serine/threonine-protein kinase; SMAD2, SMAD family member 2; Mdm2, Mouse double minute 2 homolog; PCNA, Proliferating cell nuclear antigen; p53 and p21, Tumor protein; WAF1/CIP1, Wildtype activating factor-1/cyclin-dependent kinase inhibitory protein-1; cdc2, Cell division cycle 2; HMGB1, High mobility group box 1; Smac, Second mitochondria-derived activator of caspase; EndoG, Endonuclease G; ER, Endoplasmic reticulum; TRAIL, Tumor necrosis factor (TNF)-related apoptosis-inducing ligand; TNF RI, Tumor necrosis factor receptor 1; Rb, Retinoblastoma protein; PI3K, Phosphatidylinositol-3-kinase; uPA, Urokinase plasminogen activator; BP, Biopolymers.

Candidate Homo sapiens genes, from OCR of the figure and alias matching: RHO, CPP, BAX
Candidate Mus musculus genes, from OCR of the figure and alias matching: ras, Rho, act, Bax
